Transferred to 1.21.3.9
EC 4.3.1.26
Class: Lyases > Carbon-nitrogen lyases > Ammonia-lyases

Comment
Transferred entry: chromopyrrolate synthase. Now EC 1.21.3.9, dichlorochromopyrrolate synthase

History
EC 4.3.1.26 created 2010, deleted 2013
